Pathway figure: Lck is a central node in the T cell receptor signaling pathway
Paper: Aging, immunosenescence and membrane rafts: the lipid connection. Tamas Fulop, et al. Longev Healthspan. 2012;1:6-6. PMC3886260, F2
Text mining of the figure suggests these Homo sapiens genes: CD4, LCK, CSK, CD28
Text mining of the figure suggests these Mus musculus genes: Cd4, Lck, Csk, Cd28

Caption: Lck is a central node in the T cell receptor signaling pathway. (A) Following T cell receptor (TCR)/CD3 complex ligation, Lck phosphorylation sites (inhibitory Tyr505 and activatory Tyr394) regulate Lck activity. The phosphorylation of immunotyrosine-based activating motifs (ITAMs) by Lck induces recruitment of other kinases and leads to T cell activation. Phosphorylation of Lck is regulated positively by CD45 and negatively by C-terminal Src kinase (Csk), itself regulated by phosphoprotein associated with GEMs (PAG), and Src homology 2 domain-containing protein tyrosine-phosphatase 1 (SHP-1). The regulation of phosphatases such as SHP-1 is strongly influenced by oxidative stress (reactive oxygen species) and the Nrf2 pathway. (B) Nrf2 quantification in resting and activated (anti-CD3/CD28) T cell cytoplasm in young versus older individuals is shown (a representative blot is shown). In addition, there are other regulatory mechanisms that function rapidly as negative feedback loops from the TCR signalosome itself []. One of these involves phosphatases, especially SHP-1 []. Reduction of SHP-1 activity upon stimulation lowers the threshold for TCR activation. It seems that under weak stimulation activated Lck associates with and phosphorylates SHP-1, the activity of which then becomes reduced, but not sufficiently to allow full signaling to occur. Thus, under strong stimulation, Lck activity would increase or become sufficient when SHP-1 activity is reduced very early in the signaling cascade. In turn, when the signal weakens, SHP-1 activity increases and consequently downregulates Lck activity []. Many other negative feedback mechanisms are in operation during the early and late phases of TCR signaling [].
